tribromodiphenyl ether 28
Homo sapiens, Comparative Toxicogenomics Database, MeSH C533760

Tribromodiphenyl ether 28 metabolite results in increased expression of mRNA:
- CYP11A1, CYP11B2, CYP17A1, CYP19A1, HSD17B1, HSD17B4, STAR (PMID 18248924)

Tribromodiphenyl ether 28 results in increased activity of protein:
- ESR1 (PMID 19672399)
- NR1I2 (PMID 25680588)

Tribromodiphenyl ether 28 analog binds to protein:
- SERPINA7, TTR (PMID 20804816)

Tribromodiphenyl ether 28 metabolite results in decreased activity of protein:
- CYP19A1 (PMID 18022659)

Interactions in context:
- tribromodiphenyl ether 28 binds to and results in decreased activity of AR protein (PMID 16601080)
- tribromodiphenyl ether 28 inhibits the reaction [Dihydrotestosterone results in increased activity of AR protein] (PMID 19672399)
- tribromodiphenyl ether 28 binds to and results in decreased activity of PGR protein (PMID 16601080)
- tribromodiphenyl ether 28 inhibits the reaction [[Estradiol co-treated with Phosphoadenosine Phosphosulfate] results in increased activity of SULT1A1 protein] (PMID 16601080)
- tribromodiphenyl ether 28 analog affects the reaction [Triiodothyronine binds to THRA protein] (PMID 23402801)
- tribromodiphenyl ether 28 analog affects the reaction [Triiodothyronine binds to THRB protein] (PMID 23402801)

Effects on cell and tissue processes:
- [[Endocrine Disruptors results in increased abundance of tribromodiphenyl ether 28] which affects cholesterol homeostasis] which results in increased abundance of Cholesterol, in Blood (PMID 34425642)
- [[Endocrine Disruptors results in increased abundance of tribromodiphenyl ether 28] which affects glucose homeostasis] which results in increased abundance of Blood Glucose, in Blood (PMID 34425642)
- tribromodiphenyl ether 28 affects host-mediated regulation of intestinal microbiota composition, in Intestines (PMID 30813950)
- tribromodiphenyl ether 28 results in decreased learning, in Brain (PMID 32521479)
- tribromodiphenyl ether 28 affects short-chain fatty acid metabolic process, in Feces (PMID 30813950)
- [tribromodiphenyl ether 28 affects short-chain fatty acid metabolic process] which results in decreased abundance of propionic acid, in Feces (PMID 30813950)
